Pathway: betaine biosynthesis via choline pathway
Organism: Escherichia coli (strain 55989 / EAEC)

Class: Amine and polyamine biosynthesis

Regulator: HTH-type transcriptional regulator BetI, gene betI (EC55989_0315), UniProt B7L442
  Function: Repressor involved in the biosynthesis of the osmoprotectant glycine betaine. It represses transcription of the choline transporter BetT and the genes of BetAB involved in the synthesis of glycine betaine (By similarity).

Sub-pathway: betaine aldehyde from choline (cytochrome c reductase route)
Step 1 of 1: Oxygen-dependent choline dehydrogenase, gene betA (EC55989_0313), UniProt B7L439, EC 1.1.99.1, 1.2.1.8
  choline + A = betaine aldehyde + AH2 [RHEA:17433]
  betaine aldehyde + NAD(+) + H2O = glycine betaine + NADH + 2 H(+) [RHEA:15305]
  Cofactors: FAD
  Function: Involved in the biosynthesis of the osmoprotectant glycine betaine. Catalyzes the oxidation of choline to betaine aldehyde and betaine aldehyde to glycine betaine at the same rate.
  Evidence for the pathway: by sequence model

Sub-pathway: betaine from betaine aldehyde
Step 1 of 1: Betaine aldehyde dehydrogenase, gene betB (EC55989_0314), UniProt B7L441, EC 1.2.1.8
  betaine aldehyde + NAD(+) + H2O => glycine betaine + NADH + 2 H(+) [RHEA:15305]
  Cofactors: K(+)
  Evidence for the pathway: by sequence model
